# RLN2
Organism: Homo sapiens
Protein name: Prorelaxin H2

Receptors in cell-cell communication lists:
1. RXFP1 (Relaxin receptor 1): listed by CellCall (via LIANA), CellPhoneDB (via LIANA), CellPhoneDB v5, CellTalkDB, Cellinker (via LIANA), ConnectomeDB2025, Guide to Pharmacology (via LIANA), HPMR (via LIANA), LIANA consensus, LRdb, NicheNet v1, NicheNet v2, OmniPath ligrecextra, Pavlicev 2017, Qiao 2014, Ramilowski 2015, connectomeDB2020, iTALK; Signaling by Relaxin; ligand-receptor; secreted ligand; literature supported; stimulation; PMID 11809971, 12506116, 15649866, 16411781, 22973049, 18434306
2. RXFP2 (Relaxin receptor 2): listed by CellPhoneDB (via LIANA), CellPhoneDB v5, CellTalkDB, Cellinker (via LIANA), ConnectomeDB2025, Guide to Pharmacology (via LIANA), LIANA consensus, LRdb, NicheNet v1, NicheNet v2, OmniPath ligrecextra, Pavlicev 2017, Qiao 2014, Ramilowski 2015, connectomeDB2020, iTALK; Signaling by Relaxin; ligand-receptor; secreted ligand; literature supported; stimulation; PMID 11809971, 15649866, 12506116, 16411781, 28607406, 22973049, 18434306
3. RXFP3 (Relaxin-3 receptor 1): listed by CellPhoneDB (via LIANA), CellPhoneDB v5, CellTalkDB, ConnectomeDB2025, LIANA consensus, NicheNet v2, OmniPath ligrecextra, Pavlicev 2017, connectomeDB2020; Signaling by Relaxin; ligand-receptor; secreted ligand; stimulation; PMID 32103204, 24641548, 16411781, 20159943
4. ADCYAP1R1 (Pituitary adenylate cyclase-activating polypeptide type I receptor): listed by CellTalkDB, LIANA consensus, LRdb, NicheNet v1, OmniPath ligrecextra; predicted; PMID 32196115
5. ADRB2 (Beta-2 adrenergic receptor): listed by CellTalkDB, LIANA consensus, LRdb, NicheNet v1, OmniPath ligrecextra; predicted; PMID 32196115
6. ADRB3 (Beta-3 adrenergic receptor): listed by CellTalkDB, LIANA consensus, LRdb, NicheNet v1, OmniPath ligrecextra; predicted; PMID 32196115
7. GPR20 (G protein-coupled receptor 20): listed by CellTalkDB, LIANA consensus, LRdb, NicheNet v1, OmniPath ligrecextra; predicted; PMID 32196115
8. GPR84 (G protein-coupled receptor 84): listed by CellTalkDB, LIANA consensus, LRdb, NicheNet v1, OmniPath ligrecextra; predicted; PMID 32196115
9. PTH1R (Parathyroid hormone/parathyroid hormone-related peptide receptor): listed by CellTalkDB, LIANA consensus, LRdb, NicheNet v1, OmniPath ligrecextra; predicted; PMID 32196115
10. RAMP2 (Receptor activity-modifying protein 2): listed by CellTalkDB, LIANA consensus, LRdb, NicheNet v1, OmniPath ligrecextra; predicted; PMID 32196115
11. RAMP3 (Receptor activity-modifying protein 3): listed by CellTalkDB, LIANA consensus, LRdb, NicheNet v1, OmniPath ligrecextra; predicted; PMID 32196115
12. TSHR (Thyrotropin receptor): listed by CellTalkDB, LIANA consensus, LRdb, NicheNet v1, OmniPath ligrecextra; predicted; PMID 32196115
13. VIPR1 (Vasoactive intestinal polypeptide receptor 1): listed by CellTalkDB, LIANA consensus, LRdb, NicheNet v1, OmniPath ligrecextra; predicted; PMID 32196115
14. ADORA2A (Adenosine receptor A2a): listed by NicheNet v1; predicted
15. ADORA2B (Adenosine receptor A2b): listed by NicheNet v1; predicted
16. ADRB1 (Beta-1 adrenergic receptor): listed by NicheNet v1; predicted
17. AVPR2 (Vasopressin V2 receptor): listed by NicheNet v1; predicted
18. CALCR (Calcitonin receptor): listed by NicheNet v1; predicted
19. CALCRL (Calcitonin gene-related peptide type 1 receptor): listed by NicheNet v1; predicted
20. CRHR1 (Corticotropin-releasing hormone receptor 1): listed by NicheNet v1; predicted
21. CRHR2 (Corticotropin-releasing hormone receptor 2): listed by NicheNet v1; predicted
22. DRD1 (Dopamine receptor D1): listed by NicheNet v1; predicted
23. DRD5 (Dopamine receptor D5): listed by NicheNet v1; predicted
24. FSHR (Follicle-stimulating hormone receptor): listed by NicheNet v1; predicted
25. GCGR (Glucagon receptor): listed by NicheNet v1; predicted
26. GHRHR (Growth hormone-releasing hormone receptor): listed by NicheNet v1; predicted
27. GIPR (Gastric inhibitory polypeptide receptor): listed by NicheNet v1; predicted
28. GLP1R (Glucagon-like peptide 1 receptor): listed by NicheNet v1; predicted
29. GLP2R (Glucagon-like peptide 2 receptor): listed by NicheNet v1; predicted
30. GPBAR1 (G protein-coupled bile acid receptor 1): listed by NicheNet v1; predicted
31. GPR15 (G protein-coupled receptor 15): listed by NicheNet v1; predicted
32. GPR150 (Probable G protein-coupled receptor 150): listed by NicheNet v1; predicted
33. GPR176 (G protein-coupled receptor 176): listed by NicheNet v1; predicted
34. GPR25 (C-X-C chemokine receptor GPR25): listed by NicheNet v1; predicted
35. GPR27 (Probable G protein-coupled receptor 27): listed by NicheNet v1; predicted
36. GPR45 (Probable G protein-coupled receptor 45): listed by NicheNet v1; predicted
37. GPR83 (G protein-coupled receptor 83): listed by NicheNet v1; predicted
38. HRH2 (Histamine H2 receptor): listed by NicheNet v1; predicted
39. HTR4 (5-hydroxytryptamine receptor 4): listed by NicheNet v1; predicted
40. HTR6 (5-hydroxytryptamine receptor 6): listed by NicheNet v1; predicted
41. HTR7 (5-hydroxytryptamine receptor 7): listed by NicheNet v1; predicted
42. LHCGR (Lutropin-choriogonadotropic hormone receptor): listed by NicheNet v1; predicted
43. MC1R (Melanocyte-stimulating hormone receptor): listed by NicheNet v1; predicted
44. MC2R (Adrenocorticotropic hormone receptor): listed by NicheNet v1; predicted
45. MC3R (Melanocortin receptor 3): listed by NicheNet v1; predicted
46. MC4R (Melanocortin receptor 4): listed by NicheNet v1; predicted
47. MC5R (Melanocortin receptor 5): listed by NicheNet v1; predicted
48. NPSR1 (Neuropeptide S receptor): listed by NicheNet v1; predicted
49. PTGDR (Prostaglandin D2 receptor): listed by NicheNet v1; predicted
50. PTGER2 (Prostaglandin E2 receptor EP2 subtype): listed by NicheNet v1; predicted
51. PTGER4 (Prostaglandin E2 receptor EP4 subtype): listed by NicheNet v1; predicted
52. PTGIR (Prostacyclin receptor): listed by NicheNet v1; predicted
53. PTH2R (Parathyroid hormone 2 receptor): listed by NicheNet v1; predicted
54. RAMP1 (Receptor activity-modifying protein 1): listed by NicheNet v1; predicted
55. SCTR (Secretin receptor): listed by NicheNet v1; predicted
56. TAAR1 (Trace amine-associated receptor 1): listed by NicheNet v1; predicted
57. VIPR2 (Vasoactive intestinal polypeptide receptor 2): listed by NicheNet v1; predicted